Organism: Caenorhabditis elegans
Assembly: Homotrimer

Components:
- eff-1 (UniProt G5ECA1), 3 copies

PDB structures: 4OJC, 4OJD, 4OJE
Evidence: physical interaction evidence used in manual assertion (ECO:0000353); intact:EBI-9526508
References: PMID 24867324

Complex: EFF-1 complex
Complex Portal accession: CPX-3089

Cell-cell fusion complex. EFF-1 prefusion monomers cluster at the surface of adjacent cells. Parallel EFF-1 interactions occur across cells and a third monomer, which can come from either cell, adds on to make an intermediate, extended trimer. The EFF-1 trimer then serves as a scaffold for zippering up the extracellular domains, bringing the transmembrane segments into close proximity such that they can continue zippering two membranes into one.

Gene Ontology: EFF-1 complex (GO:1990392); cell-cell fusion (GO:0140253)